3a-(2-amino-2-carboxyethyl)-4,5-dioxo-4,5,6,7,8,9-hexahydroquinoline-7,9-dicarboxylate (cpd23266) in ModelSEED biochemistry

formula C14H14N2O8, charge -2, mass 339.0; SMILES [NH3+]C(Cc1cc2c(c(O)c1O)NC(C(=O)[O-])CC2C(=O)[O-])C(=O)[O-]; InChIKey NNONOJRMIFXLOT-UHFFFAOYSA-L

Synonyms: 6-(2-amino-2-carboxylatoethyl)-7-hydroxy-8-oxo-1,2,3,4,7,8-hexahydroquinoline-2,4-dicarboxylate

MetaCyc CPD-12138

Formed in:
- O2 + 6-(2-amino-2-carboxylatoethyl)-1,2,3,4-tetrahydroquinoline-2,4-dicarboxylate => 3a-(2-amino-2-carboxyethyl)-4,5-dioxo-4,5,6,7,8,9-hexahydroquinoline-7,9-dicarboxylate (rxn21465)
Consumed in:
- 3 O2 + 3a-(2-amino-2-carboxyethyl)-4,5-dioxo-4,5,6,7,8,9-hexahydroquinoline-7,9-dicarboxylate => 2 H2O + 2 H2O2 + 3 H+ + Pyrroloquinoline-quinone (rxn21466)
- Acceptor + 3a-(2-amino-2-carboxyethyl)-4,5-dioxo-4,5,6,7,8,9-hexahydroquinoline-7,9-dicarboxylate <=> 6-(2-Amino-2-carboxyethyl)-7,8-dioxo-1,2,3,4,7,8-hexahydroquinoline- 2,4-dicarboxylate + Donor-H2 (rxn42117)